# BGAL1
Organism: Arabidopsis thaliana
Protein name: Beta-galactosidase 1

Receptors in cell-cell communication lists:
BRL2 (Serine/threonine-protein kinase BRI1-like 2): listed by PlantPhoneDB; from IntAct; from BIOGRID
STP1 (Sugar transport protein 1): listed by PlantPhoneDB; from STRING